Phenylacetate degradation in Escherichia coli

Class: Aromatic compound metabolism

Member: Beta-ketoadipyl-CoA thiolase, gene paaJ, UniProt P0C7L3, EC 2.3.1.174
  succinyl-CoA + acetyl-CoA = 3-oxoadipyl-CoA + CoA [RHEA:19481]
  Function: Catalyzes thiolytic cleavage of beta-ketoadipyl-CoA to succinyl-CoA and acetyl-CoA.
